EC 1.14.14.84: linalool 8-monooxygenase

Other names: CYP111
Class: Oxidoreductases (EC 1.-.-.-) > Acting on paired donors, with incorporation or reduction of molecular oxygen. The oxygen incorporated need not be derived from O2 (EC 1.14.-.-) > With reduced flavin or flavoprotein as one donor, and incorporation of one atom of oxygen (EC 1.14.14.-)
Reaction catalysed:
- linalool + 2 reduced [NADPH--hemoprotein reductase] + 2 O2 = (6E)-8-oxolinalool + 2 oxidized [NADPH--hemoprotein reductase] + 3 H2O + 2 H(+)
Rhea reactions: linalool + 2 reduced [NADPH--hemoprotein reductase] + 2 O2 = (6E)-8-oxolinalool + 2 oxidized [NADPH--hemoprotein reductase] + 3 H2O + 2 H(+) (RHEA:32635)
Comments:
- A cytochrome P450 (heme-thiolate) protein found in plants.
- The secondary electron donor is a specific [2Fe-2S] ferredoxin from the same bacterial strain.
- Formerly EC 1.14.13.151 and EC 1.14.99.28.
Cofactors recorded on its proteins: heme (1)
Pathways recorded on its proteins:
- Terpene metabolism; linalool degradation (1)

Swiss-Prot proteins (1 in 1 organisms):
- Pseudomonas putida (Arthrobacter siderocapsulatus): linC (Q59723)
